IFN-β
Type: peptide

Targets:
Interferon-α/β receptor [IFNAR1|IFNAR2] (agonist, non-selective; human)
interferon α/β  receptor 1 [IFNAR1] (agonist; pKd 7.8; human; PMID 29311663)